Organism: Homo sapiens
Source: CORUM
Cell line: HeLa cells
Purification: anti tag coimmunoprecipitation; electron microscopy; fluorescence technology
Reference: PMID 11980916

Subunits (8):
- COG2 (component of oligomeric golgi complex 2): Conserved oligomeric Golgi complex subunit 2
- COG5 (component of oligomeric golgi complex 5): Conserved oligomeric Golgi complex subunit 5
- COG4 (component of oligomeric golgi complex 4): Conserved oligomeric Golgi complex subunit 4
- COG6 (component of oligomeric golgi complex 6): Conserved oligomeric Golgi complex subunit 6
- COG7 (component of oligomeric golgi complex 7): Conserved oligomeric Golgi complex subunit 7
- COG1 (component of oligomeric golgi complex 1): Conserved oligomeric Golgi complex subunit 1
- COG8 (component of oligomeric golgi complex 8): Conserved oligomeric Golgi complex subunit 8
- COG3 (component of oligomeric golgi complex 3): Conserved oligomeric Golgi complex subunit 3

Complex: COG complex
The Golgi transport complex (GTC), identified in an in vitro membrane transport assay, (b) the ldlCp complex, identified in analyses of CHO cell mutants with defects in Golgi-associated glycosylation reactions, and (c) the mammalian Sec34 complex, identified by homology to yeast Sec34p, implicated in vesicular transport, are shown to be identical. They are renamed conserved oligomeric Golgi (COG) complex by the authors.
Synonyms: Conserved oligomeric Golgi (COG) complex
Functions: Golgi apparatus; protein glycosylation; Golgi organization; vesicle-mediated transport; Golgi transport complex
Disease: Deficiencies in COG1, COG7, COG8 cause a novel group of Cogenital Disorders of Glycosylation II (PMID:17904886).
